HSD17B8: pathway-derived functional interactions
Reactome functional interaction network. Organism: Homo sapiens.

HSD17B8 is functionally linked, without direction, to [same complex] CBR4.